Automatic matches of the figure's words to Homo sapiens gene names (unchecked): EPAS1, VHL, HIF1A, VEGFB, VEGFC, CUL2, PDGFD, PDGFB, PDGFC, PDGFA, SLC2A1, VEGFA, VEGFD, PGF

Caption: The VHL complex targets HIF-1α and HIF-2α for ubiquitin mediated degradation.() When the VHL gene is mutated, as in clear cell kidney cancer, the complex cannot target and degrade HIF. HIF-2α is thought to be a critical pathway for VHL-deficient clear cell kidney tumorigenesis.(;)
Paper: The genetic basis of kidney cancer: a metabolic disease. W. Marston Linehan, et al. Nat Rev Urol. ;7(5):277-285. PMC2929006, Figure 3
Pathway figure: Genetic basis of kidney cancer: a metabolic disease
